Pathway: tricarboxylic acid cycle
Organism: Yersinia pestis (strain Pestoides F)

Class: Carbohydrate metabolism

Sub-pathway: succinate from succinyl-CoA (ligase route)
Step 1 of 1: Succinate--CoA ligase [ADP-forming] subunit beta, gene sucC (YPDSF_2582), UniProt A4TNT8, EC 6.2.1.5
  succinyl-CoA + ADP + phosphate => succinate + ATP + CoA [RHEA:17661]
  succinyl-CoA + GDP + phosphate => GTP + succinate + CoA [RHEA:22120]
  Cofactors: Mg(2+)
  Function: Succinyl-CoA synthetase functions in the citric acid cycle (TCA), coupling the hydrolysis of succinyl-CoA to the synthesis of either ATP or GTP and thus represents the only step of substrate-level phosphorylation in the TCA. The beta subunit provides nucleotide specificity of the enzyme and binds the substrate succinate, while the binding sites for coenzyme A and phosphate are found in the alpha subunit.
  Evidence for the pathway: by sequence model
